enabled by hhex Drer
GO-CAM causal activity model. Organism: Danio rerio.
Gene products: hhex

Activities:
1. activity of hhex [PMID 30428031]
   part of: liver morphogenesis [PMID 30428031]